ABAT (Homo sapiens): relations recorded in Comparative Toxicogenomics Database
This database curates links between chemicals and genes. Its gene-to-gene pairs are inferred by rule, often only because both genes are linked to the same chemical, so the cited papers may not show a direct effect.

ABAT changes the state of CHRNA5 [PMID 8388298]; CHRNB1 [PMID 8388298]; GABBR1 [PMID 11125035, 15627515]; GABBR2 [PMID 11125035, 15627515]; GABRA1 [PMID 1977069, 9316872, 10825391, 11137757, 11812690, 12939268 and 10 more]; GABRA2 [PMID 10683198, 29038840]; GABRA4 [PMID 18762200, 29038840]; GABRA6 [PMID 9316872, 29038840]; GABRB1 [PMID 1977069, 10683198, 10825391, 21111751, 29038840]; GABRB2 [PMID 11137757, 11812690, 12939268, 14637376, 18275132, 20819908 and 6 more]; GABRB3 [PMID 9316872, 18762200, 21111751, 29038840]; GABRD [PMID 18762200, 29038840]; GABRE; GABRG1 [PMID 29038840]; GABRG2 [PMID 9316872, 11137757, 11812690, 12939268, 14637376, 18275132 and 7 more].
ABAT controls production of gamma-aminobutyric acid.
ABAT has its expression controlled by ESR2 [PMID 20884965]; NOG [PMID 27188386]; PPARA [PMID 19710929].
ABAT is affected by 17alpha-ethynylestradiol [PMID 18936297, 20170705, 23129252]; 17beta-estradiol [PMID 14699072, 17404688, 31614463]; 2,2',4,4'-Tetrabromodiphenyl ether [PMID 31675489]; 2,4,6-tribromophenol [PMID 31675489]; 2,4-dibromophenyl 2,4,6-tribromophenyl ether [PMID 31675489]; 2-amino-14,16-dimethyloctadecan-3-ol [PMID 32044396]; Aflatoxin B2 alpha [PMID 30157460]; Bisphenol B [PMID 34186270]; CGP 52608 [PMID 28238834]; Glyphosate [PMID 35377194]; N(alpha)-methyl-L-tryptophan [PMID 31054353]; N-Nitrosopyrrolidine [PMID 32234424]; O-methyleugenol [PMID 32234424]; Rosiglitazone [PMID 21515302, 25572481]; afimoxifene [PMID 16849584]; aflatoxin B1 [PMID 19770486, 20106945, 22100608, 27153756, 30157460, 31555880]; aldehyde [PMID 25014914]; all-trans-retinoic acid [PMID 21934132]; benzo[a]pyrene [PMID 20064835, 20106945, 21632981, 22300585, 26238291, 27901495 and 3 more]; benzo[e]pyrene [PMID 30157460]; bisphenol A [PMID 20170705, 21786754, 30903817, 31675489]; bisphenol F [PMID 31601247, 34186270]; butanal [PMID 26079696]; caffeine [PMID 35940281]; calcitriol [PMID 16002434].
ABAT is affected by cisplatin [PMID 27392435]; copper(II) sulfate [PMID 19549813]; coumestrol [PMID 19167446]; cyclosporin A [PMID 20106945, 23830897, 25562108, 27989131]; decabromodiphenyl ether [PMID 31675489]; dexamethasone [PMID 25047013]; dorsomorphin [PMID 27188386]; doxorubicin [PMID 29803840]; entinostat [PMID 26272509, 27188386]; fulvestrant [PMID 31601247]; genistein [PMID 20884965]; ivermectin [PMID 32959892]; leflunomide [PMID 28988120, 29427785]; lithium chloride [PMID 15711924]; methapyrilene [PMID 30157460]; panobinostat [PMID 26272509, 27188386]; paracetamol [PMID 25704631, 29067470, 33387578]; pentanal [PMID 26079696]; perfluorononanoic acid [PMID 32588087]; perfluorooctane-1-sulfonic acid [PMID 32588087]; perfluorooctanoic acid [PMID 19162173, 26879310, 32588087, 37422089]; phenylmercury acetate [PMID 26272509, 27188386]; pirinixic acid [PMID 19710929]; progesterone [PMID 17404688]; propanal [PMID 26079696].
ABAT is affected by sodium arsenite [PMID 28589171]; sunitinib [PMID 31533062]; trichostatin A [PMID 24935251, 26272509, 27188386]; triclosan [PMID 30510588]; valproic acid [PMID 19101580, 23179753, 24383497, 24935251, 26272509, 27188386 and 3 more]; vigabatrin [PMID 3708328, 3933514, 7851425, 8156960, 9723781, 10951220 and 7 more]; vorinostat [PMID 27188386].
ABAT is in a complex with RORA.